Compound: Folpet
KEGG compound C18860

Properties:
Formula: C9H4Cl3NO2S
Exact mass: 294.9028
Mol weight: 296.56

Classification:
Pesticides > Pesticides > Fungicides > Dicarboximide fungicides

Cross-references:
CAS: 133-07-3
PubChem: 124489532
